Caption: Model for the antagonistic effects of CML37 and CML42 on different stress responses in Arabidopsis. CML37 and CML42 are Ca2+ sensors that act antagonistically on the plant stress response to drought, herbivores and necrotrophs. After sensing Ca2+ elevations in the cell, they bind to yet unknown targets [CML37/CML42 interacting protein(s)] and influence downstream phytohormone pathways. CML37 positively influences the ABA elevation induced by drought stress, enhancing drought tolerance. CML42 negatively affects the drought-induced ABA elevation, and thus the drought tolerance. CML37 has a positive effect on the jasmonate biosynthesis that is counteracted by CML42. CML42 negatively influences jasmonate-dependent responses. Thus CML37 positively influences the defense against herbivores, whereas CML42 has a negative impact. Further CML37 and CML42 play the same roles in the defense against necrotrophic fungi, which might be connected to their effects on the jasmonate signaling pathway. In all shown defense reactions positive and negative effects of CML37 and CML42 are balanced out. CML37 and CML42 might be used for fine tuning these stress responses. Symbols: + means a positive influence,—a negative influence, dashed lines indicate that the influence was proven indirectly by examining the double knock out line of CML37 and CML42
Paper: The Ca2+ sensor proteins CML37 and CML42 antagonistically regulate plant stress responses by altering phytohormone signals. Monika Heyer, et al. Plant Mol Biol. 2022;109(4-5):611-625. PMC9213386, F7
Pathway figure: Ca2+ sensor proteins CML37 and CML42 antagonistically regulate plant stress responses by altering phytohormone signals
